PDCD4 (Homo sapiens): relations recorded in Comparative Toxicogenomics Database
Pathway Commons computed the links between genes from records about chemicals. Many just mean that two genes share a chemical or a treatment in the cited papers.

PDCD4 controls expression of EIF4G2 [PMID 17259349]; WT1 [PMID 17259349].
PDCD4 has its expression controlled by CAT [PMID 27323401, 27344173]; ESR1 [PMID 19264808, 20302909]; ESR2 [PMID 19264808]; FGF2 [PMID 37664457]; MIR21 [PMID 23052036, 25354548, 27323401]; MIR22 [PMID 25969534]; NOG [PMID 27188386]; RELA [PMID 22387281].
PDCD4 has its state changed by ABCB1 [PMID 25728017, 28903495]; ALAD [PMID 16341691, 19515364, 20510440, 28903495, 30025905, 30081045]; ALDH2 [PMID 28212632, 28903495]; AQP7 [PMID 11972053, 32406909]; AQP9 [PMID 11972053, 19341753, 32406909]; AS3MT [PMID 28537708, 32406909]; BACH1 [PMID 28903495, 36096218]; CTSL [PMID 23968587, 32406909]; GCLM [PMID 25728017, 28903495]; GSTO1 [PMID 16930657, 32406909]; GSTT1 [PMID 25728017, 28903495]; HECTD4 [PMID 28212632, 28903495]; MT2A [PMID 22005883, 28903495]; MYL2 [PMID 28212632, 28903495]; OGA; PNP [PMID 12928150, 19248796, 32406909]; SLC11A2 [PMID 25483413, 28903495]; SLC4A7 [PMID 17687451, 28903495]; SLCO1B1 [PMID 16479312, 32406909]; STIM1 [PMID 24953315, 28903495]; TRPC1 [PMID 24953315, 28903495]; VDR [PMID 19515364, 20692022, 23433214, 28903495].
PDCD4 is affected by (-)-citrinin [PMID 30428381]; 17alpha-ethynylestradiol [PMID 26865667]; 17beta-estradiol [PMID 19167446, 19264808, 20302909, 23052036]; 2,3,7,8-tetrachlorodibenzodioxine [PMID 20106945, 21632981]; 2,3-bis(4-hydroxyphenyl)propionitrile [PMID 19264808]; 2-nitrofluorene [PMID 21873647]; 3-methylcholanthrene [PMID 20348232]; 4-(N-nitrosomethylamino)-1-(3-pyridyl)butan-1-one [PMID 21873647]; 5-fluorouracil [PMID 15109396]; Arsenic [PMID 24525453]; Arsenic Trioxide [PMID 17259349, 20458559, 24356939, 25419056, 30093655]; Clonidine [PMID 21873647]; D-mannitol [PMID 21873647]; DDT [PMID 22403704]; Enterolactone [PMID 19167446]; FR900359 [PMID 37730182]; LY294002 [PMID 17259349, 23272133]; Lactic Acid [PMID 30851411]; N(alpha)-methyl-L-tryptophan [PMID 31054353]; N-acetyl-L-cysteine [PMID 27323401]; N-methyl-4-phenylpyridinium [PMID 24810058]; NS-398 [PMID 11494140]; Resveratrol [PMID 15767336, 20637737, 23272133, 23557933, 24304514]; T-2 toxin [PMID 34581912]; afimoxifene [PMID 16849584].
PDCD4 is affected by aflatoxin B1 [PMID 21873647, 27153756]; all-trans-retinoic acid [PMID 17259349, 30093655]; aristolochic acid A [PMID 33212167]; arsenite(3-) [PMID 22387281, 32406909]; beauvericin [PMID 29203277]; benzo[a]pyrene [PMID 20106945, 21873647, 26238291]; benzo[a]pyrene diol epoxide I [PMID 20018196]; bisphenol A [PMID 22403704, 25181051, 26063408, 30816183, 31601247, 32528016]; butanal [PMID 26079696]; cadmium dichloride [PMID 18560533, 26472689]; caffeine [PMID 35688186]; carbamazepine [PMID 25979313]; chromium(6+) [PMID 27323401, 27344173, 28881718]; cobalt dichloride [PMID 19376846, 24356939]; coumarin [PMID 35688186]; coumestrol [PMID 19167446]; cyclophosphamide [PMID 21873647]; cyclosporin A [PMID 20106945, 25562108]; dehydroepiandrosterone [PMID 25969534]; diazinon [PMID 24356939]; diclofenac [PMID 21873647]; dicrotophos [PMID 28302478]; diethylstilbestrol [PMID 36621641]; dimethyl sulfoxide [PMID 17259349]; dorsomorphin [PMID 27188386].
PDCD4 is affected by entinostat [PMID 26272509, 27188386]; enzyme inhibitor [PMID 23301498]; fenhexamid [PMID 23052036]; fingolimod hydrochloride [PMID 24356939]; fludioxonil [PMID 23052036]; formaldehyde [PMID 23649840]; fulvestrant [PMID 31601247]; genistein [PMID 15256057, 26865667]; hexachlorocyclohexane [PMID 24356939]; hydrogen peroxide [PMID 20044591, 21179406]; hydroquinone [PMID 31256213]; ivermectin [PMID 32959892]; lead(0) [PMID 28903495]; leflunomide [PMID 28988120]; menadione [PMID 20044591]; methapyrilene [PMID 21873647, 30467583]; methylarsonous acid [PMID 20886546]; methylisothiazolinone [PMID 31629900]; methylmercury chloride [PMID 28001369]; motexafin gadolinium [PMID 16357179]; mycophenolic acid [PMID 24356939]; niclosamide [PMID 36318118]; nifedipine [PMID 21873647]; ochratoxin A [PMID 30428381]; paracetamol [PMID 17093179].
PDCD4 is affected by phenobarbital [PMID 19270015, 19482888, 21873647]; phorbol 13-acetate 12-myristate [PMID 21873647]; piperonyl butoxide [PMID 21873647]; pirinixic acid [PMID 18445702, 21873647]; potassium chromate [PMID 22714537]; potassium dichromate [PMID 23718831]; prednisolone [PMID 24356939]; progesterone [PMID 18497975]; quercetin [PMID 25354548, 27344173, 28881718]; quercetin 3-O-beta-D-galactopyranoside [PMID 25354548]; ribonucleotide; sirolimus [PMID 17259349, 24304514, 24356939, 26369790]; sodium arsenite [PMID 27107786]; tert-butyl hydroperoxide [PMID 15336504]; testosterone [PMID 33359661]; testosterone enanthate [PMID 17440010]; tolbutamide [PMID 21873647]; urethane [PMID 28818685]; valproic acid [PMID 17963808, 23179753, 24383497, 24935251, 25192806, 25979313 and 4 more]; wortmannin [PMID 17259349]; zinc acetate [PMID 16357179].
PDCD4 is in a complex with AHR; G3BP1.